L-tryptophan biosynthesis in Chloroherpeton thalassium (strain ATCC 35110 / GB-78)

Class: Amino-acid biosynthesis

Sub-pathway: L-tryptophan from chorismate
Step 2 of 5: Anthranilate phosphoribosyltransferase, gene trpD (Ctha_2035), UniProt B3QUY6, EC 2.4.2.18
  N-(5-phospho-beta-D-ribosyl)anthranilate + diphosphate = 5-phospho-alpha-D-ribose 1-diphosphate + anthranilate [RHEA:11768]
  Cofactors: Mg(2+)
  Function: Catalyzes the transfer of the phosphoribosyl group of 5-phosphorylribose-1-pyrophosphate (PRPP) to anthranilate to yield N-(5'-phosphoribosyl)-anthranilate (PRA).
  Evidence for the pathway: by sequence model
Step 3 of 5: N-(5'-phosphoribosyl)anthranilate isomerase, gene trpF (Ctha_1530), UniProt B3QS44, EC 5.3.1.24
  N-(5-phospho-beta-D-ribosyl)anthranilate = 1-(2-carboxyphenylamino)-1-deoxy-D-ribulose 5-phosphate [RHEA:21540]
  Evidence for the pathway: by sequence model
Step 4 of 5: Indole-3-glycerol phosphate synthase, gene trpC (Ctha_1366), UniProt B3QZD6, EC 4.1.1.48
  1-(2-carboxyphenylamino)-1-deoxy-D-ribulose 5-phosphate + H(+) = (1S,2R)-1-C-(indol-3-yl)glycerol 3-phosphate + CO2 + H2O [RHEA:23476]
  Evidence for the pathway: by sequence model
